S-Hexyl-glutathione
KEGG compound C02886
Also called: S-Hexyl-L-glutathione

Properties:
* Formula: C16H29N3O6S
* Exact mass: 391.1777
* Mol weight: 391.483

Cross-references:
* CAS: 24425-56-7
* PubChem: 5817
* ChEBI: 27704
* PDB-CCD: GTX[PDBj] LEE[PDBj]
* NIKKAJI: J394.269D
